nupC
Escherichia coli K-12 MG1655, RegulonDB 14.5

Location: 2513042-2514244, forward strand
Promoter sequences: the transcription start is the capital letter

Genes in order:
1. nupC (b2393): nucleoside:H+ symporter NupC

Transcription units:
- nupC, from promoter nupCp (sigma70), start -33 from nupC, sequence acgtcattatagtgtgtgtcagatctcgttttccttaaccatgttacatagaatgtgcacGgaaatttaacctgcctcata; activated by Nac, CRP-cyclic-AMP; repressed by CytR. Unrated evidence, PMID 8022285.
